# PRMT1
Organism: Homo sapiens

Complexes listed under this subunit:
1. HT_SC_Cluster139: LSM14A, PRMT1, LSM14B, PRMT8 [Compleat]
2. HT_DM_Cluster249: UBE2E3, PRMT1, PRMT8, PNPO [Compleat; PMID 22036573]
3. Nfatc2ip-Prmt1: NFATC2, NFATC2IP, PRMT1, PRMT8 [Compleat; PMID 15327772]
4. CHTOP-methylosome complex: PRMT5, ERH, PRMT1, WDR77, CHTOP [CORUM; PMID 25284789]
5. PRMT1 complex: PRMT1 x4 [CORUM, PDB; PMID 11152681; PDB:8z7o, PDB:9bh4, PDB:8z7h, PDB:9jp0, PDB:9bhd, PDB:6nt2, PDB:8z2z, PDB:9bhg]